Organism: Schizosaccharomyces pombe (strain 972 / ATCC 24843) (Fission yeast)

Member: Sphingolipid C4-hydroxylase sur2, gene sur2, UniProt O94298, EC 1.-.-.-
  Location: Endoplasmic reticulum membrane; Multi-pass membrane protein
  Function: Required for hydroxylation of C-4 in the sphingoid moiety of ceramide. Involved in the response to syringomycin (By similarity).

Pathway: sphingolipid biosynthesis (membrane lipid metabolism) in Schizosaccharomyces pombe (strain 972 / ATCC 24843) (Fission yeast).
